Target: glucocorticoid-induced TNF receptor
Class: catalytic receptor
Family: Tumour necrosis factor (TNF) receptor family
Genes: human TNFRSF18; mouse Tnfrsf18; rat Tnfrsf18

Ligands:
1. Endogenous: TL6 [TNFSF18] (non-selective; human)

Rank order of potency: TRAF1, TRAF2, TRAF3, SIVA (Human)